Candidate Homo sapiens genes, from OCR of the figure and alias matching: FASN, SLC3A2, GPX4

Caption: Integrated overview of metabolic reprogramming and tumor microenvironment interactions in laryngeal squamous cell carcinoma (LSCC). LSCC is characterized by extensive metabolic reprogramming involving glycolysis, amino acid metabolism, lipid metabolism, and iron handling, which are functionally integrated with the tumor microenvironment (TME). Under hypoxic conditions, HIF-1α acts as a central regulator, promoting glycolysis, pentose phosphate pathway (PPP), glutamine utilization, one-carbon metabolism, and lipid biosynthesis to sustain cellular proliferation, redox balance, and survival. Enhanced glycolysis leads to increased lactate production, which is exported into the TME and contributes to immunosuppression by impairing the function of CD8+ T cells and NK cells. Alterations in iron metabolism increase intracellular Fe2+ levels, driving reactive oxygen species (ROS) generation via the Fenton reaction and promoting lipid peroxidation; however, LSCC cells counteract ferroptosis through antioxidant and nutrient-sensing pathways, including GPX4, SLC3A2, thereby favoring tumor survival. Lipid metabolism supports membrane biogenesis and signaling, further contributing to tumor growth and microenvironmental interactions. Collectively, these interconnected pathways drive tumor progression, immune evasion, and metabolic crosstalk within the TME, while also representing potential therapeutic targets, including inhibitors of glycolysis, glutaminolysis, lipid synthesis, and ferroptosis-inducing strategies
Paper: Metabolism and Metabolic Reprogramming in Laryngeal Squamous Cell Carcinoma. Barbara Verro, et al. Biomedicines. 2026 May;14(5). PMC13203446, F5
Pathway figure: Integrated overview of metabolic reprogramming and tumor microenvironment interactions in laryngeal squamous cell carcinoma (LSCC)
